Elongator complex protein 3 (gene ELP3, UniProt Q9H9T3, HMDBP09012, locus 8p21.1); also called hELP3

Organism: Homo sapiens
EC: 2.3.1.311
Location: Nucleus; Cytoplasm
General function: Involved in N-acetyltransferase activity
Specific function: Catalytic histone acetyltransferase subunit of the RNA polymerase II elongator complex, which is a component of the RNA polymerase II (Pol II) holoenzyme and is involved in transcriptional elongation. Elongator may play a role in chromatin remodeling and is involved in acetylation of histones H3 and probably H4. May also have a methyltransferase activity. Involved in cell migration.
Domains: Acetyltransf_1 (PF00583), Radical_SAM (PF04055)

Reactions:
Acetyl-CoA+[histone] = Coenzyme A+acetyl-[histone] (experimental data)

Associated metabolites:
S-Adenosylmethionine; Acetyl-CoA; Coenzyme A

Gene Ontology:
Biological process: positive regulation of cell migration; histone acetylation; regulation of transcription from RNA polymerase II promoter; transcription elongation from RNA polymerase II promoter
Cellular component: cytoplasm; DNA-directed RNA polymerase II, holoenzyme; nucleolus; Elongator holoenzyme complex; transcription elongation factor complex
Function: catalytic activity; metal cluster binding; iron-sulfur cluster binding; n-acetyltransferase activity; acetyltransferase activity; acyltransferase activity; transferase activity, transferring acyl groups other than amino-acyl groups; transferase activity, transferring acyl groups; transferase activity; binding
Molecular function: iron-sulfur cluster binding; phosphorylase kinase regulator activity; metal ion binding; histone acetyltransferase activity
Process: metabolic process

References:
PMID 14702039, PMID 15489334, PMID 15592455, PMID 18083107, PMID 17974005, PMID 11714725, PMID 11818576, PMID 15902492, PMID 16713582